A pathway in Homo sapiens.


Also drawn, without a connecting line: Transcription factors / modulators (RORA, PPARG, RARA, NR2F1, MEF2D, NCOR2, CEBPB, NCOR1, SREBF1, MEF2A, NCOA1, NRIP1, CEBPD, MBNL1, PPARA, CEBPA, NR1H3, RXRG, RXRA, PPARD, MEF2B (BORCS8-MEF2B), MEF2C, CREB1); Inhibitors of preadipocyte to adipocyte transition (WNT5B, WNT1, DLK1, GATA2, NDN, WNT10B, GATA3, GATA4); Fully differentiated adipocyte markers (LPL, UCP1, PLIN (PLIN1), FAS, LIPE, SLC2A4, GTF3A, PPARGC1A); Growth factors / hormones (NR3C1, IGF1, INS, PRLR, TGFB1, GH1); Insulin action genes (IRS1, IRS2, IRS4, IRS3P); Possible lipodystrophy genes (LPIN2, LMNA, ZMPSTE24, AGPAT2, BSCL2, LPIN3, LPIN1); Adipocyte secretory products (AGT, ADIPOQ, SPOCK (SPOCK1), ADPN (PNPLA3), ADFP (PLIN2), DF (CFD), PBEF1 (NAMPT), TNF, LEP, IL6, RETN); BMP1; FOXO1A; CNTFR; E2F1; STAT1; LIF; BMP2; FOXC2; LIFR; E2F4; STAT2; MIF; BMP3; IL6ST; RBL1; STAT3; MIXL1; GDF10; OSM; RBL2; STAT5A; CDKN1A; SOCS1; BMP4; CTNNB1; RB1; STAT5B; SERPINE1; SOCS3; SMAD3; STAT6; PTGIS; TRIB3; KLF5; ASIP; DVL1; HIF1A; SCD; KLF6; DDIT3; TCF1 (HNF1A); CUGBP1 (CELF1); SP1; KLF7; NCOA2; FRZB; TWIST1; GADD45A; KLF15; FZD1; AHR; CYP26A1; SFRP4; GADD45B; C10orf70 (CISD1); CYP26B1; HMGA1; EGR2; WWTR1; PCK1; ID3; EBF (EBF1); PCK2; EPAS1

Gene products (131): STAT5A, LPIN2, DDIT3, WNT5B, RORA, NR3C1, FOXO1, MIXL1, DVL1, SOCS1, KLF6, BMP4, IRS1, OSM, ID3, AGT, KLF7, PPARG, KLF15, IGF1, ADIPOQ, RARA, NR2F1, SPOCK1, ASIP, WNT1, INS, STAT2, SOCS3, STAT5B, EBF1, CNTFR, FOXC2, GDF10, MEF2D, CTNNB1, PTGIS, PNPLA3, PRLR, IRS2, LPL, SFRP4, PLIN2, HNF1A, NCOR2, SP1, CEBPB, HIF1A, BMP2, LMNA, NCOR1, CISD1, DLK1, SREBF1, HMGA1, PCK2, GATA2, MIF, MEF2A, NCOA1, NRIP1, EGR2, RBL1, AHR, CFD, CEBPD, UCP1, PLIN1, WWTR1, MBNL1, FZD1, ZMPSTE24, NDN, PPARA, TWIST1, GADD45B, AGPAT2, BSCL2, GADD45A, PCK1, NAMPT, SERPINE1, BMP1, NCOA2, FAS, E2F1, TNF, TRIB3, CEBPA, WNT10B, GATA3, RBL2, TGFB1, STAT6, LIPE, SMAD3, SLC2A4, CYP26B1, NR1H3, RB1, GTF3A, RXRG, PPARGC1A, LPIN3, LIF, EPAS1, LPIN1, IRS4, STAT3, FRZB, GATA4, RXRA, LIFR, KLF5, LEP, PPARD, IL6ST, BORCS8-MEF2B, IRS3P, GH1, CELF1, BMP3, CYP26A1, IL6, CDKN1A, MEF2C, RETN, CREB1, SCD, STAT1, E2F4

Pathway name: Adipogenesis
Homo sapiens pathway, WikiPathways WP236
Classified as: signaling pathway pertinent to development; fat cell; preadipocyte

The different classess of factors involved in adipogenesis are shown. Adipogenesis is the process by which fat cells differentiate from preadipocytes to adipocytes (fat cells). Adipose tissue, composed of white and brown adipose tissue, is composed of adipocytes. This pathway is primarily studied to understand factors that contribute to obesity and diabetes. Transcriptional and hormonal regulators of adipocyte formation are indicated.

Proteins on this pathway have targeted assays available via the CPTAC Assay Portal

Diagram labels: Preadipocyte; Differentiated adipocyte; Miscellaneous factors
References:
- Rosen ED et al. (2000) Molecular regulation of adipogenesis. Annu Rev Cell Dev Biol. PMID 11031233